Relations of Homo sapiens DPAGT1 in KEGG, through Pathway Commons
These relations were computed from reaction records, so a cited paper may support only one of the underlying steps.

DPAGT1 catalyses a step that follows the step catalysed by ENTPD3; ENTPD5; EXTL3; GCNT3; GCNT4; LFNG; MGAT5B; NUDT14; NUDT2; OGT; PIGB; PIGV; POMGNT1.
DPAGT1 catalyses a step that precedes the step catalysed by EXTL3; GCNT3; GCNT4; LFNG; MGAT5B; OGT; PIGB; PIGV; POMGNT1.